# PALB2
Type: protein
Organism: Homo sapiens
Identifier: Q86YC2
Protein name: Partner and localizer of BRCA2

Curated causal relations that act on it:
- DNA_damage (stimulus) up-regulates the activity of PALB2 (indirect).
  Evidence (PMID 19369211; Homo sapiens, U2-OS cell): Consistent with the converging functions of the BRCA proteins in DNA repair, cells harboring mutations with abrogated BRCA1-PALB2 interaction resulted in defective homologous recombination (HR) repair. We propose that, via its direct interaction with PALB2, BRCA1 fine-tunes recombinational repair partly through its modulatory role in the PALB2-dependent loading of BRCA2-RAD51 repair machinery at DNA breaks. Our findings uncover PALB2 as the molecular adaptor between the BRCA proteins, and suggest that impaired HR repair is one of the fundamental causes for genomic instability and tumorigenesis observed in patients carrying BRCA1, BRCA2, or PALB2 mutations.
- ATR (Serine/threonine-protein kinase ATR) up-regulates the activity of PALB2 by phosphorylation.
  Evidence (PMID 28089683; Homo sapiens): ATR promotes PALB2 accumulation at DNA damage sites. In the context of PALB2 regulation, the phosphorylation of PALB2 by ATR plays a positive role in PALB2 recruitment.